# Nucleoside diphosphate kinase (UniProt Q56JV4, BMDBP01123)

Organism: Bos taurus
Type: enzyme
General function: Nucleotide transport and metabolism

## Associated metabolites
Pyrophosphate; ADP